Candidate Homo sapiens genes, from OCR of the figure and alias matching: JAK1, JAK2, JAK3, TYK2, STAT1, STAT5A, STAT6, STAT2, STAT3, STAT4, STAT5B, MCL1, BCL2, VEGFD, VEGFB, PGF, VEGFA, VEGFC

Caption: Schematic representation of Janus kinase (JAK)/signal transducer and activator of transcription (STAT) signaling pathway activation leading to upregulation of genes involved in survival and tumor cell proliferation. Various steps in the JAK/STAT pathway: I: Cytokine binds to receptor and receptors dimerize. II: JAKs are phosphorylated by each other. III: JAK phosphorylates the receptor, forming phosphotyrosine binding sites for STAT’s SH2 domain. IV: STAT binds to the receptor. JAK phosphorylates STAT which changes the conformation of STAT and stimulates its release. V: Phosphorylated STAT dissociates from the receptor and dimerizes. VI: Phosphorylated STAT translocates into the nucleus. VII. Phosphorylated STAT binds to DNA. VIII. Stimulation of DNA transcription of target genes.
Paper: Targeting the JAK/STAT Signaling Pathway Using Phytocompounds for Cancer Prevention and Therapy. Sankhadip Bose, et al. Cells. 2020 Jun;9(6):1451. PMC7348822, Figure 1
Pathway figure: Janus kinase (JAK)/signal transducer and activator of transcription (STAT) signaling pathway activation leading to upregulation of genes involved in survival and tumor cell proliferation
